EC 4.2.2.11: guluronate-specific alginate lyase (BRENDA) (part 2 of 6)

Substrates and products (continued):
- poly(beta-(1,4)-D-mannuronate/alpha-(1,4)-L-guluronate) -> 4-deoxy-alpha-L-erythro-hex-4-enopyranuronosyl-(1,4)-beta-oligo(beta-(1,4)-D-mannuronate) + 4-O-(4-deoxy-alpha-L-erythro-hex-4-enopyranuronosyl)-(1,4)-alpha-oligo(alpha-(1,4)-L-guluronate); Cobetia sp. NAP1, Vibrio sp. W13 [Yagi 2016, Zhu 2015]
- poly(beta-(1,4)-D-mannuronate/alpha-(1,4)-L-guluronate) -> 4-deoxy-alpha-L-erythro-hex-4-enopyranuronosyl-(1,4)-beta-oligo(beta-(1,4)-D-mannuronate) + 4-O-(4-deoxy-alpha-L-erythro-hex-4-enopyranuronosyl)-(1,4)-alpha-oligo(alpha-(1,4)-L-guluronate) (about 30% of the activity with poly(alpha-(1,4)-L-guluronate)); Shewanella sp. YH1 [Yagi 2018]
- poly(beta-(1->4)-D-mannuronic acid) -> ? (preferred over poly(alpha-(1->4)-L-guluronic acid)); uncultured bacterium [Sim 2012]
- poly(beta-(1->4)-D-mannuronic acid) -> monosaccharides + disaccharides + low molecular weight oligosaccharides; Flammeovirga sp. NJ-04 [Zhu 2019]
- poly(beta-(1->4)-D-mannuronic acid/alpha-(1->4)-L-guluronic acid) -> ?; Flammeovirga sp. NJ-04 [Zhu 2019]
- poly(beta-(1->4)-D-mannuronic acid/alpha-(1->4)-L-guluronic acid) -> ? (alternating structure of alpha-L-guluronic acid and beta-D-mannuronic acid. 120% of the activity with alginate); Sphingomonas sp. [Park 2012]
- poly(beta-D-mannuronate) -> 4-deoxy-alpha-L-erythro-hex-4-enopyranuronosyl-(1,4)-beta-oligo(beta-(1,4)-D-mannuronate); Flammeovirga sp. MY04 [Cheng 2017]
- poly(beta-D-mannuronic acid/alpha-(1->4)-L-guluronic acid) -> ? (alternating structure of alpha-L-guluronic acid and beta-D-mannuronic acid. In wild-type, ratio of activity against poly(beta-D-mannuronic acid/alpha-L-guluronic acid) to poly(alpha-L-guluronic acid) is 1.2); Klebsiella pneumoniae, Klebsiella pneumoniae SM0524 [Tondervik 2010]
- poly-(alpha-L-guluronate) -> ?; Flavobacterium sp. [Huang 2013]
- poly-(beta-(1->4)-D-mannuronan) -> ?; Flavobacterium sp. [Huang 2013]
- poly-(beta-(1->4)-D-mannuronan) -> ? (30% of the activity with alginate; product: main products are trisaccharide, tetrasaccharide and pentasaccharide); Vibrio sp. [Wang 2013]
- poly-(beta-(1->4)-D-mannuronan) -> ? (Km value decreases with increasing substrate length, and kcat/Km increases. Oligomers containing fewer than 9-10 residues are not substrates); Pseudomonas aeruginosa [Farrell 2012]
- poly-alpha-L-guluronic acid -> ?; Bacillus sp. (in: Bacteria), Bacillus sp. (in: Bacteria) ATB-1015, Klebsiella aerogenes, Flavobacterium sp., Sphingobacterium multivorum, Sphingobacterium multivorum K-11, Corynebacterium sp., Corynebacterium sp. ALY-1, Klebsiella pneumoniae, Vibrio harveyi, Vibrio sp., Sargassum sp., Pseudoalteromonas elyakovii, Vibrio harveyi AL-128, Alteromonas sp. [Nakagawa 1998, Boyd 1977, Hisano 1994, Takeuchi 1997, Matsubara 1998a, Matsubara 1998b, Ostgaard 1993, Wong 2000, Iwamoto 2001]
- poly-beta1,4-D-mannuronan -> ?; Enterobacter cloacae, Bacillus sp. (in: Bacteria), Pseudoalteromonas elyakovii [Wong 2000]
- poly-beta1,4-D-mannuronan -> ? (competitive to poly-alpha1,4-L-guluronan); Alteromonas sp. [Iwamoto 2001]
- poly-beta1,4-D-mannuronan -> ? (seems to have slight activity on poly-mannuronan); Bacillus sp. (in: Bacteria), Bacillus sp. (in: Bacteria) ATB-1015 [Nakagawa 1998]
- saturated deca((1-4)-alpha-L-guluronan) -> ?; Corynebacterium sp., Corynebacterium sp. ALY-1 [Matsubara 1998b]
- saturated hepta((1-4)-alpha-L-guluronan) -> ?; Corynebacterium sp., Corynebacterium sp. ALY-1, Alteromonas sp. [Matsubara 1998b, Iwamoto 2001]
- saturated hexa((1-4)-alpha-L-guluronan) -> saturated di((1-4)-alpha-L-guluronan) + unsaturated tetra((1-4)-alpha-L-guluronan); Flammeovirga sp. MY04 [Han 2016]
- saturated hexa((1-4)-alpha-L-guluronan) -> unsaturated tetramer and a saturated dimer; Alteromonas sp. [Iwamoto 2001]
- saturated hexa((1-4)-alpha-L-guluronan) -> unsaturated tetramer and a saturated dimer (rapidly degraded in the endolytic mode, enzyme has a subsite corresponding to hexa((1-4)-alpha-L-guluronan) units, cleaving the substrate between subsites two and three from the non-reducing end); Corynebacterium sp. [Wong 2000]
- saturated hexa((1-4)-alpha-L-guluronan) -> unsaturated tetramer and a saturated dimer (rapidly degraded in the endolytic mode, enzyme has a subsite corresponding to hexa((1-4)-alpha-L-guluronan) units, cleaving the substrate between subsites two and three from the non-reducing end; product: main products, the catalytic site is matched to the linkage between the second and the third uronic residue from the non-reducing end, the degradation of tri((1-4)-alpha-L-guluronan) does not apparently occur); Corynebacterium sp., Corynebacterium sp. ALY-1 [Matsubara 1998b]
- saturated penta((1-4)-alpha-L-guluronan) -> ?; Alteromonas sp. [Iwamoto 2001]
- saturated penta((1-4)-alpha-L-guluronan) -> ? (degraded slower than unsaturated oligoguluronans with the same degree of polymerization, completely different cleavage pattern); Enterobacter cloacae, Enterobacter cloacae M-1intracellular [Shimokawa 1998]
- saturated penta((1-4)-alpha-L-guluronan) -> saturated di((1-4)-alpha-L-guluronan) + unsaturated tri((1-4)-alpha-L-guluronan); Corynebacterium sp., Flammeovirga sp. MY04 [Matsubara 1998b, Han 2016]
- saturated tetra((1-4)-alpha-L-guluronan) -> ?; Corynebacterium sp., Corynebacterium sp. ALY-1 [Matsubara 1998b]
- saturated tetra((1-4)-alpha-L-guluronan) -> ? (only reactive in a high concentration of enzyme, and for a prolonged reaction time); Alteromonas sp. [Iwamoto 2001]
- sodium alginate -> ?; Saccharophagus degradans [Park 2014]
- sodium alginate -> ? (Alg2A prefers poly-(alpha-L-guluronate) as a substrate over poly-(beta-D-mannuronate), substrate specificity, overview); Flavobacterium sp. [Huang 2013]
- sodium alginate -> ? (AlyA1PL7 is an endolytic guluronate lyase that preferentially cleaves guluronate stretches, no activity with poly-(mannuronate-guluronate) and poly-(mannuronate-mannuronate), minimal recognition pattern of AlyA1PL7, overview; product: mainly trisaccharide and tetrasaccharide oligomers of alginate with a total content of 41% and 36%, respectively, around 19% disaccharide and only a small amount of pentamers and hexamers, LC mass and NMR spectrometric product analysis); Zobellia galactanivorans, Zobellia galactanivorans DSM 12802 [Thomas 2013]
- sodium alginate -> ? (LC mass and NMR spectrometris product analysis); Zobellia galactanivorans [Thomas 2013]
- sodium alginate -> ? (high activity); Vibrio sp. [Wang 2013]
- sodium alginate -> monosaccharides + disaccharides + trisaccharides (the enzyme can recognize the tetrasaccharide as the minimal substrate and cleave the glycosidic bonds between the subsites of -3 and +1. The degradation products of pentasaccharide, hexasaccharide, heptasaccharide, and octasaccharide are all similar, including oligosaccharides with degree of polymerization of 1-4); Flammeovirga sp. NJ-04 [Zhu 2019]
- unsaturated hepta((1-4)-alpha-L-guluronan) -> ?; Enterobacter cloacae, Enterobacter cloacae M-1intracellular [Shimokawa 1998]
- unsaturated hexa((1-4)-alpha-L-guluronan) -> unsaturated triguluronic acid + unsaturated tetraguluronic acid (the enzyme degrades unsaturated hexaguluronans faster than saturated hexaguluronans, its subsite number appears to be seven; product: unsaturated trimers are the mayor product); Enterobacter cloacae, Enterobacter cloacae M-1intracellular [Shimokawa 1998]
- unsaturated pentaguluronan -> ? (also degrades unsaturated hexa- and hepta-guluronans, not unsaturated oligoguluronans with degree of polymerization less than four, cleaves the second glycosidic linkage from the non-reducing end of unsaturated pentaguluronans and heptaguluronans); Enterobacter cloacae, Enterobacter cloacae M-1intracellular [Shimokawa 1998]

Metals and ions:
- BaCl2 does not affect enzymatic activity; Corynebacterium sp. [Matsubara 1998a]
- a metal ion is required. No or poor effects by SDS at 0.001-0.01%, and DTT, Na+ and K+ at 1-5 mM; Saccharophagus sp. Myt-1 [Sakatoku 2013]
- no effect on activity by K+; Saccharophagus degradans [Kim 2012b]
- no effect on enzyme activity by SDS, K+, Li+, and NH4+; Vibrio sp. [Wang 2013]
- not influenced by Mg2+, Mn2+, and Ni2+; Flammeovirga sp. NJ-04 [Zhu 2019]
- (NH4)2SO4 (relative activity: 409%); Agarivorans sp. [Coulson-Thomas 2008]
- Ag+ (1 mM, 131% of initial activity); uncultured bacterium [Sim 2012]
- Ba2+ (1 mM, 113% of initial activity); Wenyingzhuangia fucanilytica [Pei 2019]
- Ba2+ (1 mM, 143% of initial activity); Pseudoalteromonas sp. [Li 2011c]
- Ca2+; Enterobacter cloacae, Pseudomonas sp., Corynebacterium sp., Klebsiella pneumoniae [Wong 2000]
- Ca2+ (1 mM, 1.15fold increase in enzymatic activity); Vibrio splendidus [Badur 2015]
- Ca2+ (1 mM, 1.3fold increase in enzymatic activity); Vibrio splendidus [Badur 2015]
- Ca2+ (1 mM, 120% of initial activity); Vibrio sp. [Wang 2013]
- Ca2+ (1 mM, 125% of initial activity); Vibrio sp. NJ-04 [Zhu 2018a]
- Ca2+ (1 mM, 135% of initial activity); Vibrio sp. W13 [Zhu 2015]
- Ca2+ (1 mM, 136% of initial activity); Pseudoalteromonas sp. [Li 2011c]
- Ca2+ (1 mM, 174% of initial activity, 10 mM, 135% of initial activity); Isoptericola halotolerans [Zhu 2018b]
- Ca2+ (10 mM, 111% of initial activity); Lambis sp. AAB-2014 [SilChenko 2013]
- Ca2+ (109.2% activity at 1 mM); Flammeovirga sp. NJ-04 [Zhu 2019]
- Ca2+ (158% of initial activity); Isoptericola halotolerans [Dou 2013]
- Ca2+ (50 mM, isoform A 117%, isoform B 131% of initial activity); Pseudomonas fluorescens [Li 2011a]
- Ca2+ (activates); Isoptericola halotolerans [Dou 2013]
- Ca2+ (at least 2 mM Ca2+ in the reaction mixture is essential for the activity); Zobellia galactanivorans [Thomas 2013]
- Ca2+ (essential cofactor, not only affects enzyme kinetics but also the final degree of conversion); Klebsiella pneumoniae [Ostgaard 1993]
- Ca2+ (involved in the formation of the active intermediate between the acidic uronates and amino acid side chains of the enzyme); Pseudomonas sp. [Miyazaki 2001]
- Ca2+ (required for activity, activates at 1 mM); Stenotrophomonas maltophilia [Lee 2012]
- Ca2+ (requires a divalent cation for activity, interaction between the enzyme and divalent cations takes place during substrate fixation and not before); Zobellia galactanivorans [Thomas 2013]
- Ca2+ (slight activation at 1 mM or 5 mM concentrations); Corynebacterium sp. [Matsubara 1998a]
- CaCl2 (20% activation at 1 mM); Vibrio sp. [Wang 2013]
- CaCl2 (relative activity: 76%); Agarivorans sp. [Coulson-Thomas 2008]
- CH3COO- NH4+ (relative activity: 298%); Agarivorans sp. [Coulson-Thomas 2008]
- CH3COONa (relative activity: 233%); Agarivorans sp. [Coulson-Thomas 2008]
- Co2+ (1 mM, 116% of initial activity); Flammeovirga sp. MY04 [Han 2016]
- Co2+ (1 mM, 123% of initial activity); Pseudoalteromonas sp. [Li 2011c]
- Co2+ (1 mM, 156% of initial activity); Vibrio sp. W13 [Zhu 2015]
- CoCl2 (relative activity: 102%); Agarivorans sp. [Coulson-Thomas 2008]
- Cs+ (0.2 M, 2500% of initial activity); Vibrio sp. [Uchimura 2010]
- Cu2+ (1 mM, 18% of initial activity); Vibrio sp. NJ-04 [Zhu 2018a]
- Cu2+ (2 mM, 66% inhibition); Bacillus sp. (in: Bacteria) [Nakagawa 1998]
- CuSO4 (relative activity: 93%); Agarivorans sp. [Coulson-Thomas 2008]
- EDTA (relative activity: 14%); Agarivorans sp. [Coulson-Thomas 2008]
- EGTA (relative activity: 14%); Agarivorans sp. [Coulson-Thomas 2008]
- Fe2+ (1 mM, 148% of initial activity); Vibrio sp. W13 [Zhu 2015]
- HgCl2 (relative activity: 29%); Agarivorans sp. [Coulson-Thomas 2008]
- K+; Pseudoalteromonas elyakovii [Wong 2000]
- K+ (0.1-0.3 M, activation); Klebsiella aerogenes [Boyd 1977]
- K+ (0.2 M, 2500% of initial activity); Vibrio sp. [Uchimura 2010]
- K+ (1 mM, 117% of initial activity); Pseudoalteromonas sp. [Li 2011c]
- K+ (1 mM, 136% of initial activity); Vibrio sp. NJ-04 [Zhu 2018a]
- K+ (127.2% activity at 1 mM); Flammeovirga sp. NJ-04 [Zhu 2019]
- K+ (5 mM, 148% of initial activity); Flavobacterium sp. [Huang 2013]
- K+ (50 mM, 10% increase in activity); Pseudoalteromonas atlantica [Matsushima 2010]
- K+ (50 mM, isoform A 132%, isoform B 110% of initial activity); Pseudomonas fluorescens [Li 2011a]
- K+ (activates); Flavobacterium sp. [Huang 2013]
- K+ (activates at over 50 mM); Stenotrophomonas maltophilia [Lee 2012]
- K+ (optimum activity at 0.25 M. At 2 M, about 70% residual activity); Cobetia sp. NAP1 [Yagi 2016]
- K2HPO4 (relative activity: 439%); Agarivorans sp. [Coulson-Thomas 2008]
- KCl (relative activity: 521%); Agarivorans sp. [Coulson-Thomas 2008]
- Li+ (0.2 M, 1880% of initial activity); Vibrio sp. [Uchimura 2010]
- Mg2+; Klebsiella aerogenes, Enterobacter cloacae, Corynebacterium sp., Pseudoalteromonas elyakovii, Gracilibacillus sp. [Lange 1989, Wong 2000, Tang 2011]
- Mg2+ (0.05-0.1 M: activation, higher concentrations cause lower activity or precipitation of alginate); Klebsiella aerogenes [Boyd 1977]
- Mg2+ (1 mM, 11% activation); Corynebacterium sp. [Matsubara 1998a]
- Mg2+ (1 mM, 115% of initial activity); Vibrio sp. [Wang 2013]
- Mg2+ (1 mM, 126% of initial activity); Pseudoalteromonas sp. [Li 2011c]
- Mg2+ (1 mM, 168% of initial activity, 10 mM, 119% of initial activity); Isoptericola halotolerans [Zhu 2018b]
- Mg2+ (173% of initial activity); Isoptericola halotolerans [Dou 2013]
- Mg2+ (50 mM, 2fold increase in activity); Pseudoalteromonas atlantica [Matsushima 2010]
- Mg2+ (50 mM, isoform A 116%, isoform B 121%, isoform C 114% of initial activity); Pseudomonas fluorescens [Li 2011a]
- Mg2+ (activates); Isoptericola halotolerans [Dou 2013]
- MgCl2 (15% activation at 1 mM); Vibrio sp. [Wang 2013]
- MgCl2 (relative activity: 101%); Agarivorans sp. [Coulson-Thomas 2008]
- Mn2+; Corynebacterium sp. [Wong 2000]
- Mn2+ (1 mM, 112% of initial activity); Vibrio sp. [Wang 2013]
- Mn2+ (1 mM, 116% of initial activity); Pseudoalteromonas sp. [Li 2011c]
- Mn2+ (5 mM, 255% activity); Corynebacterium sp. [Matsubara 1998a]
- Mn2+ (activates); Isoptericola halotolerans [Dou 2013]
- MnCl2 (12% activation at 1 mM); Vibrio sp. [Wang 2013]
- MnCl2 (relative activity: 72%); Agarivorans sp. [Coulson-Thomas 2008]
- Na+; Klebsiella pneumoniae, Pseudoalteromonas elyakovii, Gracilibacillus sp. [Wong 2000, Tang 2011]
- Na+ (0,3-1 M optimum concentration); Vibrio harveyi [Wong 2000]
- Na+ (0.1-0.3 M, activation); Klebsiella aerogenes [Boyd 1977]
- Na+ (0.2 M, 2200% of initial activity); Vibrio sp. [Uchimura 2010]
- Na+ (1 mM, 115% of initial activity); Microbulbifer sp. ALW1 [Zhu 2016]
- Na+ (1 mM, 143% of initial activity); Pseudoalteromonas sp. [Li 2011c]
- Na+ (100 mM, 126% of initial activity, 500 mM, 203% of initial activity); Isoptericola halotolerans [Zhu 2018b]
- Na+ (5 mM, 119% of initial activity); Flavobacterium sp. [Huang 2013]
- Na+ (50 mM, 10% increase in activity); Pseudoalteromonas atlantica [Matsushima 2010]
- Na+ (50 mM, 124% of initial activity); Vibrio sp. W13 [Yu 2018]
- Na+ (activates); Isoptericola halotolerans, Flavobacterium sp. [Dou 2013, Huang 2013]
- Na+ (activates at over 50 mM); Stenotrophomonas maltophilia [Lee 2012]
- Na+ (activity is increased to 1.8fold by adding 0.2 M NaCl); Agarivorans sp. [Coulson-Thomas 2008]
- Na+ (concentrations higher than 3% w/w produce complete loss of activity, the activity is partially restored with 1 mM calcium); Klebsiella pneumoniae [Ostgaard 1993]
- Na+ (optimum activity at 0.25 M. At 2 M, about 70% residual activity); Cobetia sp. NAP1 [Yagi 2016]
- Na+ (optimum concentration 0.3 M, about 2fold increase in activity compared to absence of NaCl); Vibrio sp. W13 [Zhu 2015]
- Na+ (optimum concentration 4 M, about 25% activation); Isoptericola halotolerans [Dou 2013]
- Na+ (slight activation); Saccharophagus degradans [Kim 2012b]
- Na+ (up to 10fold increase in activity, optimum concentration 400 mM); Vibrio splendidus [Badur 2015]
- Na+ (up to 3fold increase in activity, optimum concentration 400 mM); Vibrio splendidus [Badur 2015]
- NaBr (relative activity: 712%); Agarivorans sp. [Coulson-Thomas 2008]
- NaCl (2 mM, 110% of initial activity, 100 mM, 193% of initial activity); Aspergillus oryzae [Singh 2011]
- NaCl (activates, best at 150-200 mM); Zobellia galactanivorans [Thomas 2013]
- NaCl (relative activity: 823%); Agarivorans sp. [Coulson-Thomas 2008]
- NaF (relative activity: 419%); Agarivorans sp. [Coulson-Thomas 2008]
- NH4+ (0.2 M, 2270% of initial activity); Vibrio sp. [Uchimura 2010]
- NH4Cl (relative activity: 549%); Agarivorans sp. [Coulson-Thomas 2008]
- Ni2+; Corynebacterium sp. [Wong 2000]
- Ni2+ (1 mM, 110% of initial activity); Pseudoalteromonas sp. [Li 2011c]
- Ni2+ (1 mM, 13% activation); Corynebacterium sp. [Matsubara 1998a]
- NiCl2 (relative activity: 106%); Agarivorans sp. [Coulson-Thomas 2008]
- PdCl2 (relative activity: 5%); Agarivorans sp. [Coulson-Thomas 2008]
- Rb+ (0.2 M, 2500% of initial activity); Vibrio sp. [Uchimura 2010]
- Sr2+ (1 mM, 124% of initial activity); Pseudoalteromonas sp. [Li 2011c]
- SrCl2 (relative activity: 54%); Agarivorans sp. [Coulson-Thomas 2008]
- Zn2+; Corynebacterium sp. [Wong 2000]
- Zn2+ (1 mM, 175% activity); Corynebacterium sp. [Matsubara 1998a]
- Zn2+ (relevance of this zinc ion in catalytic activity, metal-binding protein ligands are His533, Gln551, and Lys573. The metal ion establishes the orientation of His415 and Arg438, which would otherwise be mobile, to set these residues for interactions with substrate); Saccharophagus degradans [Park 2014]
- ZnCl2 (relative activity: 111%); Agarivorans sp. [Coulson-Thomas 2008]

Activators (+):
- 2-mercaptoethanol (10 mM, 135% of initial activity); Flammeovirga sp. MY04 [Han 2016]
- alginates with low guluronic content (cultures in the presence of alginates with low guluronic content give reduced biomass but favor enzyme production); Klebsiella pneumoniae [Ostgaard 1993]
- NaCl (100% activity at 300 mM); Flammeovirga sp. NJ-04 [Zhu 2019]
- Triton X-100 (slightly activating at 0.001%, slightly inhibitory at 0.01%); Saccharophagus sp. Myt-1 [Sakatoku 2013]
- Tween 20 (slightly activating at 0.001-0.01%); Saccharophagus sp. Myt-1 [Sakatoku 2013]
- Tween 40 (slightly activating at 0.001-0.01%); Saccharophagus sp. Myt-1 [Sakatoku 2013]
- Tween 80 (slightly activating at 0.001-0.01%); Saccharophagus sp. Myt-1 [Sakatoku 2013]

Inhibitors (-):
- 10 mM SDS, protein denaturants or 1 mM urea do not affect enzyme activity; Bacillus sp. (in: Bacteria) [Nakagawa 1998]
- activity is lost at standard sea water salinity, restored in the presence of 1 mM calcium, activity is lost even at low salt concentrations if calcium is removed by a calcium chelator; Klebsiella pneumoniae [Ostgaard 1993]
- activity of AlgMytC is stable in the presence of various detergents; Saccharophagus sp. Myt-1 [Sakatoku 2013]
- dithiothreitol or 2-mercaptoethanol in concentrations between 0.1 and 6 mM have no influence on intracellular alginate lyase; Klebsiella aerogenes [Lange 1989]
- enzymatic activity is about two times higher in phosphate buffer than in Tris buffer; Shewanella sp. YH1 [Yagi 2018]
- iodoacetate, dithiothreitol, 2-mercaptoethanol, sodium dodecyl sulfate or p-chloromercuribenzoate have no inhibitory effects; Corynebacterium sp. [Matsubara 1998a]
- Al3+ (1 mM, 47% residual activity); Vibrio sp. [Wang 2013]
- Al3+ (1 mM, 59% residual activity); Shewanella sp. YH1 [Yagi 2018]
- Al3+ (1 mM, 83% of initial activity); Wenyingzhuangia fucanilytica [Pei 2019]
- AlCl3 (53% inhibition at 1 mM); Vibrio sp. [Wang 2013]
- Ba(OH)2 (slightly inhibitory, percentage of inhibition is dependent on substrate); Alteromonas sp. [Iwamoto 2001]
- Ba2+ (1 mM, 13% residual activity); Shewanella sp. YH1 [Yagi 2018]
- Ba2+ (1 mM, 72% residual activity); Microbulbifer sp. ALW1 [Zhu 2016]
- Ba2+ (1 mM, 80% of initial activity); Vibrio sp. W13 [Zhu 2015]
- Ba2+ (50 mM, isoform A 89%, isoform B 44%, isoform C 42% of initial activity); Pseudomonas fluorescens [Li 2011a]
- BaCl2 (28% inhibition at 1 mM); Vibrio sp. [Wang 2013]
- Ca2+; Saccharophagus degradans [Kim 2012b]
- Ca2+ (1 mM, 18% of initial activity); Vibrio sp. W13 [Yu 2018]
- Ca2+ (1 mM, 36% residual activity); Shewanella sp. YH1 [Yagi 2018]
- Ca2+ (1 mM, 6% residual activity); Microbulbifer sp. ALW1 [Zhu 2016]
- Ca2+ (2 mM, 95% residual activity); Aspergillus oryzae [Singh 2011]
- Ca2+ (5 mM, 66% inhibition); Flavobacterium sp. [Huang 2013]
- Ca2+ (inhibition at 1-5 mM); Saccharophagus sp. Myt-1 [Sakatoku 2013]
- Ca2+ (strong inhibition); Cobetia sp. NAP1 [Yagi 2016]
- Cd2+ (2 mM, 25% residual activity); Aspergillus oryzae [Singh 2011]
- Co2+; Stenotrophomonas maltophilia [Lee 2012]
- Co2+ (1 mM, 11% residual activity); Microbulbifer sp. ALW1 [Zhu 2016]
- Co2+ (1 mM, 12% residual activity); Shewanella sp. YH1 [Yagi 2018]
- Co2+ (1 mM, 71% of initial activity); Vibrio sp. W13 [Yu 2018]
- Co2+ (1 mM, about 10% of initial activity); Vibrio splendidus [Badur 2015]
- Co2+ (10 mM, 75% of initial activity); Isoptericola halotolerans [Zhu 2018b]
- Co2+ (5 mM, almost complete inhibition); Flavobacterium sp. [Huang 2013]
- Co2+ (50 mM, isoform A 67%, isoform B 66%, isoform C 29% of initial activity); Pseudomonas fluorescens [Li 2011a]
- Co2+ (79.3% residual activity at 1 mM); Flammeovirga sp. NJ-04 [Zhu 2019]
- Cu2+; Stenotrophomonas maltophilia, Saccharophagus degradans [Lee 2012, Kim 2012b]
- Cu2+ (1 mM, 10% residual activity); Microbulbifer sp. ALW1 [Zhu 2016]
- Cu2+ (1 mM, 3% residual activity); Vibrio sp. [Wang 2013]
- Cu2+ (1 mM, 65% of initial activity); Isoptericola halotolerans [Zhu 2018b]
- Cu2+ (1 mM, 71% of initial activity); Vibrio sp. W13 [Yu 2018]
- Cu2+ (1 mM, 8% residual activity); Shewanella sp. YH1 [Yagi 2018]
- Cu2+ (1 mM, 81% of initial activity); Vibrio sp. W13 [Zhu 2015]
- Cu2+ (1 mM, about 10% of initial activity); Vibrio splendidus [Badur 2015]
- Cu2+ (10 mM, complete inhibition); Lambis sp. AAB-2014 [SilChenko 2013]
- Cu2+ (5 mM, almost complete inhibition); Flavobacterium sp. [Huang 2013]
- Cu2+ (57.2% residual activity at 1 mM); Flammeovirga sp. NJ-04 [Zhu 2019]
- CuCl2 (1 mM, 58% remaining activity); Corynebacterium sp. [Matsubara 1998a]
- CuCl2 (97% inhibition at 1 mM); Vibrio sp. [Wang 2013]
- EDTA; Sphingobacterium multivorum, Stenotrophomonas maltophilia, Saccharophagus sp. Myt-1 [Takeuchi 1997, Lee 2012, Sakatoku 2013]
- EDTA (1 mM concentration causes 83% inhibition, the enzyme regains about 90% of the original activity when incubated with 10 mM metal compounds such as MnCl2, MgCl2, NiCl2 or CaCl2, the enzyme is most likely to require the metal ions for the expression of activity); Corynebacterium sp. [Matsubara 1998a]
- EDTA (1 mM, 37% of initial activity); Persicobacter sp. CCB-QB2 [Sim 2017]
- EDTA (1 mM, 3fold decrease in activity); Pseudoalteromonas atlantica [Matsushima 2010]
- EDTA (1 mM, 46% of initial activity); Vibrio sp. W13 [Yu 2018]
- EDTA (1 mM, 48% of initial activity); Pseudoalteromonas sp. [Li 2011c]
- EDTA (1 mM, 50% residual activity); Microbulbifer sp. ALW1 [Zhu 2016]
- EDTA (1 mM, 6% residual activity; 96% inhibition at 1 mM); Vibrio sp. [Wang 2013]
- EDTA (1 mM, 75% residual activity); uncultured bacterium [Sim 2012]
- EDTA (1 mM, 8% residual activity); Shewanella sp. YH1 [Yagi 2018]
- EDTA (1 mM, about 30% of initial activity); Vibrio splendidus [Badur 2015]
- EDTA (1 mM, approximately 95% inhibition, enzymatic activity is restored totally by treatment with calcium chloride or partially restored with aluminium chloride or manganese (II) chloride); Enterobacter cloacae [Nibu 1995]
- EDTA (2 mM, 15% residual activity); Aspergillus oryzae [Singh 2011]
- EDTA (90% inhibition); Zobellia galactanivorans [Thomas 2013]
- EDTA (complete inhibition at 1 mM concentration, almost completely recovered activity by the addition of 2 mM CaCl2 or partially recovered by the addition of CoCl2 or MnCl2, suggesting that the enzyme conformation is bivalent-cation dependent); Bacillus sp. (in: Bacteria) [Nakagawa 1998]
- EGTA (95% inhibition); Zobellia galactanivorans [Thomas 2013]
- ethylene glycol tetraacetic acid (2 mM, 23% residual activity); Aspergillus oryzae [Singh 2011]
- Fe2+; Saccharophagus degradans [Kim 2012b]
- Fe2+ (1 mM, 70% of initial activity); Vibrio sp. NJ-04 [Zhu 2018a]
- Fe2+ (1 mM, about 10% of initial activity); Vibrio splendidus [Badur 2015]
- Fe2+ (2 mM, 30% residual activity); Aspergillus oryzae [Singh 2011]
- Fe2+ (5 mM, almost complete inhibition); Flavobacterium sp. [Huang 2013]
- Fe2+ (50 mM, no residual activity); Pseudomonas fluorescens [Li 2011a]
- Fe3+ (1 mM, 11% residual activity); Microbulbifer sp. ALW1 [Zhu 2016]
- Fe3+ (1 mM, 60% residual activity); Shewanella sp. YH1 [Yagi 2018]
- Fe3+ (1 mM, 8% residual activity); Vibrio sp. [Wang 2013]
- Fe3+ (1 mM, 88% of initial activity); Isoptericola halotolerans [Zhu 2018b]
- FeCl2 (1 mM, 29% remaining activity); Corynebacterium sp. [Matsubara 1998a]
- FeCl3 (92% inhibition at 1 mM); Vibrio sp. [Wang 2013]
- glutathione (2 mM, 23% residual activity); Aspergillus oryzae [Singh 2011]
- Guanidinium chloride (8 M urea causes apparent retention of approximately 50% of enzyme activity); Pseudomonas sp. [Miyazaki 2001]
- Guanidinium chloride (concentrations above 3 M cause significant loss of activity); Bacillus sp. (in: Bacteria) [Nakagawa 1998]
- Hg2+; Stenotrophomonas maltophilia [Lee 2012]
- Hg2+ (1 mM, 34% of initial activity); Wenyingzhuangia fucanilytica [Pei 2019]
- Hg2+ (10 mM, complete inhibition); Lambis sp. AAB-2014 [SilChenko 2013]
- Hg2+ (2 mM, 10% residual activity); Aspergillus oryzae [Singh 2011]
- HgCl2 (1 mM, 23% remaining activity); Corynebacterium sp. [Matsubara 1998a]
- Li+ (1 mM, 65% of initial activity); Wenyingzhuangia fucanilytica [Pei 2019]
- Mg2+; Saccharophagus degradans [Kim 2012b]
- Mg2+ (0.1 M: activation, higher concentrations cause lower activity or precipitation of alginate); Klebsiella aerogenes [Boyd 1977]
- Mg2+ (1 mM, 65% of initial activity); Wenyingzhuangia fucanilytica [Pei 2019]
- Mg2+ (5 mM, 66% inhibition); Flavobacterium sp. [Huang 2013]
- Mg2+ (inhibition at 1-5 mM); Saccharophagus sp. Myt-1 [Sakatoku 2013]
- Mn2+; Stenotrophomonas maltophilia, Saccharophagus degradans [Lee 2012, Kim 2012b]
- Mn2+ (1 mM, 69% of initial activity); Wenyingzhuangia fucanilytica [Pei 2019]
- Mn2+ (1 mM, 75% of initial activity); Vibrio sp. W13 [Yu 2018, Zhu 2015]
- Mn2+ (1 mM, 85% residual activity); uncultured bacterium [Sim 2012]
- Mn2+ (5 mM, almost complete inhibition); Flavobacterium sp. [Huang 2013]
- Mn3+ (1 mM, 8% residual activity); Shewanella sp. YH1 [Yagi 2018]
- N-bromosuccinimide; Sphingobacterium multivorum [Takeuchi 1997]
- N-bromosuccinimide (1 mM, no residual activity); Shewanella sp. YH1 [Yagi 2018]
- Ni2+ (1 mM, 20% residual activity); Shewanella sp. YH1 [Yagi 2018]
- Ni2+ (1 mM, 32% of initial activity); Wenyingzhuangia fucanilytica [Pei 2019]
- Ni2+ (1 mM, 42% residual activity); Microbulbifer sp. ALW1 [Zhu 2016]
- Ni2+ (1 mM, 87% of initial activity); Isoptericola halotolerans [Zhu 2018b]
- Ni2+ (2 mM, 65% residual activity); Aspergillus oryzae [Singh 2011]
- NiCl2 (33% inhibition at 1 mM); Vibrio sp. [Wang 2013]
- NiSO4 (slightly inhibitory, percentage of inhibition is dependent on substrate); Alteromonas sp. [Iwamoto 2001]

References:
[Nakagawa 1998] Nakagawa, A.; Ozaki, T.; Chubachi, K.; Hosoyama, T.; Okubo, T.; Iyobe, S.; Suzuki, T. An effective method for isolating alginate lyase-producing Bacillus sp. ATB-1015 strain and purification and characterization of the lyase (1998), J. Appl. Microbiol., 84, 328-335.
[Boyd 1977] Boyd, J.; Turvey, J.R. Isolation of poly-alpha-L-guluronate lyase from Klebsiella aerogenes (1977), Carbohydr. Res., 57, 163-171.
[Lange 1989] Lange, B.; Wingender, J.; Winkler, U.K. Isolation and characterization of an alginate lyase from Klebsiella aerogenes (1989), Arch. Microbiol., 152, 302-308.
[Hisano 1994] Hisano, T.; Nishimura, M.; Yamashita, T.; Imanaka, T.; Muramatsu, T.; Kimura, A.; Murata, K. A simple method for determination of substrate specificity of alginate lyases (1994), J. Ferment. Bioeng., 78, 182-184.
[Nibu 1995] Nibu, Y.; Satoh, T.; Nishi, Y.; Takeuchi, T.; Murata, K.; Kusakabe, I. Purification and characterization of extracellular alginate lyase from Enterobacter cloacae M-1 (1995), Biosci. Biotechnol. Biochem., 59, 632-637.
[Takeuchi 1997] Takeuchi, T.; Nibu, Y.; Murata, K.; Kusakabe, I. Purification and characterization of endo poly (alpha-L-guluronate) lyase in the enzyme system from Flavobacterium multivorum (1997), Food Sci. Technol. Int., 3, 22-26.
[Matsubara 1998a] Matsubara, Y.; Kawada, R.; Iwasaki, K.; Oda, T.; Muramatsu, T. Extracellular poly(alpha-L-guluronate)lyase from Corynebacterium sp.: purification, characteristics, and conformational properties (1998), J. Protein Chem., 17, 29-36.
[Matsubara 1998b] Matsubara, Y.; Iwasaki, K.I.; Muramatsu, T. Action of poly(alpha-L-guluronate) lyase from Corynebacterium sp. ALY-1 strain on saturated oligoguluronates (1998), Biosci. Biotechnol. Biochem., 62, 1055-1060.
[Ostgaard 1993] Ostgaard, K.; Knutsen, S.H.; Dyrset, N.; Aasen, I.M. Production and characterization of guluronate lyase from Klebsiella pneumoniae for applications in seaweed biotechnology (1993), Enzyme Microb. Technol., 15, 756-763.
[Shimokawa 1998] Shimokawa, T.; Yoshida, S.; Kusakabe, I. Effects of Unsaturated Uronic Acid Residues at Non-reducing End on Bond Cleavage Frequency of Poly(1,4-?-L-guluronide) Lyase from Enterobacter cloacae M-1. (1998), Biosci. Biotechnol. Biochem., 62, 164-166.
[Wong 2000] Wong, T.Y.; Preston, L.A.; Schiller, N.L. Alginate lyase: review of major sources and enzyme characteristics, structure-function analysis, biological roles, and applications (2000), Annu. Rev. Microbiol., 54, 289-340.
[Iwamoto 2001] Iwamoto, Y.; Araki, R.; Iriyama, K.; Oda, T.; Fukuda, H.; Hayashida, S.; Muramatsu, T. Purification and characterization of bifunctional alginate lyase from Alteromonas sp. strain no. 272 and its action on saturated oligomeric substrates (2001), Biosci. Biotechnol. Biochem., 65, 133-142.
[Miyazaki 2001] Miyazaki, M.; Obata, J.; Iwamoto, Y.; Oda, T.; Muramatsu, T. Calcium-sensitive extracellular poly(alpha-L-guluronate) lyase from a marine bacterium Pseudomonas sp. strain F6: Purification and some properties (2001), Fish. Sci., 67, 956-964.
[Coulson-Thomas 2008] Coulson-Thomas, Y.M.; Coulson-Thomas, V.J.; Filippo, T.R.; Mortara, R.A.; da Silveira, R.B.; Nader, H.B.; Porcionatto, M.A. Adult bone marrow-derived mononuclear cells expressing chondroitinase AC transplanted into CNS injury sites promote local brain chondroitin sulphate degradation (2008), J. Neurosci. Methods, 171, 19-29.
[Matsushima 2010] Matsushima, R.; Danno, H.; Uchida, M.; Ishihara, K.; Suzuki, T.; Kaneniwa, M.; Ohtsubo, Y.; Nagata, Y.; Tsuda, M. Analysis of extracellular alginate lyase and its gene from a marine bacterial strain, Pseudoalteromonas atlantica AR06 (2010), Appl. Microbiol. Biotechnol., 86, 567-576.
[Uchimura 2010] Uchimura, K.; Miyazaki, M.; Nogi, Y.; Kobayashi, T.; Horikoshi, K. Cloning and sequencing of alginate lyase genes from deep-sea strains of Vibrio and Agarivorans and characterization of a new Vibrio enzyme (2010), Mar. Biotechnol., 12, 526-533.
[Li 2011a] Li, L.; Jiang, X.; Guan, H.; Wang, P.; Guo, H. Three alginate lyases from marine bacterium Pseudomonas fluorescens HZJ216: Purification and characterization (2011), Appl. Biochem. Biotechnol., 164, 305-317.
[Tang 2011] Tang, J.; Zhou, Q.; Chu, H.; Nagata, S. Characterization of alginase and elicitor-active oligosaccharides from Gracilibacillus A7 in alleviating salt stress for Brassica campestris L (2011), J. Agric. Food Chem., 59, 7896-7901.
[Singh 2011] Singh, R.; Gupta, V.; Kumari, P.; Kumar, M.; Reddy, C.; Prasad, K.; Jha, B. Purification and partial characterization of an extracellular alginate lyase from Aspergillus oryzae isolated from brown seaweed (2011), J. Appl. Phycol., 23, 755-762.
[Tondervik 2010] Tondervik, A.; Klinkenberg, G.; Aarstad, O.; Drablos, F.; Ertesvag, H.; Ellingsen, T.; Skjak-Brak, G.; Valla, S.; Sletta, H. Isolation of mutant alginate lyases with cleavage specificity for Di-guluronic acid linkages (2010), J. Biol. Chem., 285, 35284-35292.
[Park 2012] Park, H.; Kam, N.; Lee, E.; Kim, H. Cloning and characterization of a novel oligoalginate lyase from a newly isolated bacterium Sphingomonas sp. MJ-3 (2012), Mar. Biotechnol., 14, 189-202.
[Li 2011c] Li, J.; Dong, S.; Song, J.; Li, C.; Chen, X.; Xie, B.; Zhang, Y. Purification and characterization of a bifunctional alginate lyase from Pseudoalteromonas sp. SM0524 (2011), Mar. Drugs, 9, 109-123.
[Lee 2012] Lee, S.I.; Choi, S.H.; Lee, E.Y.; Kim, H.S. Molecular cloning, purification, and characterization of a novel polyMG-specific alginate lyase responsible for alginate MG block degradation in Stenotrophomas maltophilia KJ-2 (2012), Appl. Microbiol. Biotechnol., 95, 1643-1653.
[Farrell 2012] Farrell, E.K.; Tipton, P.A. Functional characterization of AlgL, an alginate lyase from Pseudomonas aeruginosa (2012), Biochemistry, 51, 10259-10266.
[Kim 2012b] Kim, H.T.; Ko, H.J.; Kim, N.; Kim, D.; Lee, D.; Choi, I.G.; Woo, H.C.; Kim, M.D.; Kim, K.H. Characterization of a recombinant endo-type alginate lyase (Alg7D) from Saccharophagus degradans (2012), Biotechnol. Lett., 34, 1087-1092.
[Wang 2013] Wang, Y.; Guo, E.W.; Yu, W.G.; Han, F. Purification and characterization of a new alginate lyase from a marine bacterium Vibrio sp. (2013), Biotechnol. Lett., 35, 703-708.
[Dou 2013] Dou, W.; Wei, D.; Li, H.; Li, H.; Rahman, M.M.; Shi, J.; Xu, Z.; Ma, Y. Purification and characterisation of a bifunctional alginate lyase from novel Isoptericola halotolerans CGMCC 5336 (2013), Carbohydr. Polym., 98, 1476-1482.
[SilChenko 2013] SilChenko, A.; Kusaikin, M.; Zakharenko, A.; Zvyagintseva, T. Isolation from the marine mollusk Lambis sp. and catalytic properties of an alginate lyase with rare substrate specificity (2013), Chem. Nat. Compd., 49, 215-218.
[Thomas 2013] Thomas, F.; Lundqvist, L.C.; Jam, M.; Jeudy, A.; Barbeyron, T.; Sandstroem, C.; Michel, G.; Czjzek, M. Comparative characterization of two marine alginate lyases from Zobellia galactanivorans reveals distinct modes of action and exquisite adaptation to their natural substrate (2013), J. Biol. Chem., 288, 23021-23037.
[Park 2014] Park, D.; Jagtap, S.; Nair, S.K. Structure of a PL17 family alginate lyase demonstrates functional similarities among exotype depolymerases (2014), J. Biol. Chem., 289, 8645-8655.
[Sim 2012] Sim, S.J.; Baik, K.S.; Park, S.C.; Choe, H.N.; Seong, C.N.; Shin, T.S.; Woo, H.C.; Cho, J.Y.; Kim, D. Characterization of alginate lyase gene using a metagenomic library constructed from the gut microflora of abalone (2012), J. Ind. Microbiol. Biotechnol., 39, 585-593.
[Huang 2013] Huang, L.; Zhou, J.; Li, X.; Peng, Q.; Lu, H.; Du, Y. Characterization of a new alginate lyase from newly isolated Flavobacterium sp. S20 (2013), J. Ind. Microbiol. Biotechnol., 40, 113-122.
[Sakatoku 2013] Sakatoku, A.; Tanaka, D.; Nakamura, S. Purification and characterization of an alkaliphilic alginate lyase AlgMytC from Saccharophagus sp. Myt-1 (2013), J. Microbiol. Biotechnol., 23, 872-877.
[Badur 2015] Badur, A.H.; Jagtap, S.S.; Yalamanchili, G.; Lee, J.K.; Zhao, H.; Rao, C.V. Alginate lyases from alginate-degrading Vibrio splendidus 12B01 are endolytic (2015), Appl. Environ. Microbiol., 81, 1865-1873 .
[Han 2016] Han, W.; Gu, J.; Cheng, Y.; Liu, H.; Li, Y.; Li, F. Novel alginate lyase (Aly5) from a polysaccharide-degrading marine bacterium, Flammeovirga sp. strain MY04 effects of module truncation on biochemical characteristics, alginate degradation patterns, and oligosaccharide-yielding properties (2016), Appl. Environ. Microbiol., 82, 364-374 .
[Cheng 2017] Cheng, Y.; Wang, D.; Gu, J.; Li, J.; Liu, H.; Li, F.; Han, W. Biochemical characteristics and variable alginate-degrading modes of a novel bifunctional endolytic alginate lyase (2017), Appl. Environ. Microbiol., 83, e01608 .
[Yagi 2016] Yagi, H.; Fujise, A.; Itabashi, N.; Ohshiro, T. Purification and characterization of a novel alginate lyase from the marine bacterium Cobetia sp. NAP1 isolated from brown algae (2016), Biosci. Biotechnol. Biochem., 80, 2338-2346 .
[Yu 2018] Yu, Z.; Zhu, B.; Wang, W.; Tan, H.; Yin, H. Characterization of a new oligoalginate lyase from marine bacterium Vibrio sp. (2018), Int. J. Biol. Macromol., 112, 937-942 .
[Zhu 2018a] Zhu, B.; Ni, F.; Ning, L.; Sun, Y.; Yao, Z. Cloning and characterization of a new pH-stable alginate lyase with high salt tolerance from marine Vibrio sp. NJ-04 (2018), Int. J. Biol. Macromol., 115, 1063-1070 .
[Zhu 2015] Zhu, B.; Tan, H.; Qin, Y.; Xu, Q.; Du, Y.; Yin, H. Characterization of a new endo-type alginate lyase from Vibrio sp. W13 (2015), Int. J. Biol. Macromol., 75, 330-337 .
[Yagi 2018] Yagi, H.; Fujise, A.; Itabashi, N.; Ohshiro, T. Characterization of a novel endo-type alginate lyase derived from Shewanella sp. YH1 (2018), J. Biochem., 163, 341-350 .
[Zhu 2018b] Zhu, B.; Ning, L.; Jiang, Y.; Ge, L. Biochemical characterization and degradation pattern of a novel endo-type bifunctional alginate lyase AlyA from marine bacterium Isoptericola halotolerans (2018), Mar. Drugs, 16, 258 .
[Zhu 2016] Zhu, Y.; Wu, L.; Chen, Y.; Ni, H.; Xiao, A.; Cai, H. Characterization of an extracellular biofunctional alginate lyase from marine Microbulbifer sp. ALW1 and antioxidant activity of enzymatic hydrolysates (2016), Microbiol. Res., 182, 49-58 .
[Pei 2019] Pei, X.; Chang, Y.; Shen, J. Cloning, expression and characterization of an endo-acting bifunctional alginate lyase of marine bacterium Wenyingzhuangia fucanilytica (2019), Protein Expr. Purif., 154, 44-51 .
[Sim 2017] Sim, P.; Furusawa, G.; Teh, A. Functional and structural studies of a multidomain alginate lyase from Persicobacter sp. CCB-QB2 (2017), Sci. Rep., 7, 13656 .
[Zhu 2019] Zhu, B.; Ni, F.; Sun, Y.; Ning, L.; Yao, Z. Elucidation of degrading pattern and substrate recognition of a novel bifunctional alginate lyase from Flammeovirga sp. NJ-04 and its use for preparation alginate oligosaccharides (2019), Biotechnol. Biofuels, 12, 13.